C1b-C2b:*-*:C1b+C2b-C2b+C1c; C1b-C2b:*-*:C1b+C2c-C2b+C2c; C2b-C1c:*-O1a:C1b+C2c-C2b+C1d; C2c-C1d:*-O1a:C1a+C1a+C2b-C1a+C1a+C1c
KEGG reaction class RC01968 (atom-type changes at the reaction centre, the different atoms and the matched atoms)

## Substrate-product pairs
* gamma-Carotene / Deoxymyxol

## Reactions
* gamma-Carotene <=> Deoxymyxol (R07552)
